gpr132b (ZFIN:ZDB-GENE-040724-83)
Organism: Danio rerio
Type: Gene Ontology causal activity model

Annotated activities:
- gpr132b acts causally upstream of or within response to acidic pH [direct assay: PMID 26614909]